glycolate and glyoxylate degradation I (MetaCyc pathway; reactions matched in BKMS-react)

1. D-glycerate + NADP+ = 2-hydroxy-3-oxopropanoate + NADPH + H+
   enzyme: 2-hydroxy-3-oxopropionate reductase (EC 1.1.1.60) [Escherichia coli K-12 garR, glxR]
   note: NAD+ (see R01745); natural substrates
   ids: KEGG R01747; MetaCyc TSA-REDUCT-RXN; BRENDA BR29324
2. D-glycerate + NAD+ = 2-hydroxy-3-oxopropanoate + NADH + H+
   enzyme: 2-hydroxy-3-oxopropionate reductase (EC 1.1.1.60) [Escherichia coli K-12 garR, glxR]
   note: NADP+ (see R01747); natural substrates
   ids: KEGG R01745; MetaCyc RXN0-5289,TSA-REDUCT-RXN_WOP; SABIO-RK 436; BRENDA BR29324_WOP
3. ATP + D-glycerate = ADP + 2-phospho-D-glycerate
   enzyme: glycerate 2-kinase (EC 2.7.1.165) [Escherichia coli K-12 garK]
   note: natural substrates
   ids: KEGG R08572; MetaCyc GKI-RXN; SABIO-RK 11393; BRENDA BR48991
4. electron-transfer quinone + glycolate = electron-transfer quinol + glyoxylate
   enzyme: glycolate dehydrogenase (EC 1.1.99.14) [Escherichia coli K-12 glcD, glcE, glcF; Bacillus subtilis subsp. subtilis str. 168 glcD, glcF]
   note: natural substrates
   ids: MetaCyc RXN0-7229
5. 2 glyoxylate = 2-hydroxy-3-oxopropanoate + CO2
   enzyme: tartronate-semialdehyde synthase (EC 4.1.1.47) [Escherichia coli K-12 gcl]
   note: natural substrates
   ids: KEGG R00013; MetaCyc GLYOCARBOLIG-RXN; BRENDA BR306
Gene names in square brackets are Swiss-Prot proteins with that EC number.